Reaction: AH2 = A
Not balanced or not checked.

The same reaction in each source database:
- ModelSEED: A = AH2

Names: cellobiose dehydrogenase (acceptor)
EC numbers: 1.1.99.18 (cellobiose dehydrogenase (acceptor))
Source identifiers: ModelSEED rxn07086
MetaNetX MNXR135485
